HIF1 (SGD:S000003945)
GO-CAM causal activity model. Organism: Saccharomyces cerevisiae S288C.

Annotated activities:
- HIF1 has histone binding [PMID 15099519]
- HIF1 acts in nucleosome assembly [PMID 15099519]
- HIF1 acts in subtelomeric heterochromatin formation [PMID 15099519]
Other statements:
- HIF1 (located in nucleus) [PMID 14761951]
- HIF1 (part of histone acetyltransferase complex) [PMID 15099519]